Cagg_3094 - Chloroflexia
Chloroflexia, RegPrecise 3

Biological process: Creatinine utilization
Regulator family: GntR/Others
Regulator type: Transcription factor
Genomes: Chloroflexus aggregans DSM 9485 (6 genes); Roseiflexus sp. RS-1 (3 genes); Roseiflexus castenholzii DSM 13941 (5 genes); Chloroflexus sp. Y-400-fl (6 genes)
Most common sites: ATATTGTATACAATCT, AAATTGTATACATCAG, TATTTGTATACAATCT, GGATTGTATACAATCT, AAATTGTATACAACAA, ATGTTGTATACGATCA

Regulated gene orthologs, most conserved first:
- Cagg_3094 (Transcriptional regulator, GntR family): 4 of 4 genomes (Cagg_3094, RoseRS_0051, Rcas_3496, Chy400_2440)
- COG1804 (Predicted acyl-CoA transferases/carnitine dehydratase): 4 of 4 genomes (Cagg_3093, RoseRS_0050, Rcas_3495, Chy400_2439)
- mvaB (Hydroxymethylglutaryl-CoA lyase (EC 4.1.3.4)): 4 of 4 genomes (Cagg_3092, RoseRS_0049, Rcas_3494, Chy400_2438)
- hyuA (N-methylhydantoinase A (EC 3.5.2.14)): 3 of 4 genomes (Cagg_3091, Rcas_3493, Chy400_2437)
- hyuB (N-methylhydantoinase B (EC 3.5.2.14)): 3 of 4 genomes (Cagg_3090, Rcas_3492, Chy400_2436)
- chp (N-carbamoylsarcosine amidase( EC:3.5.1.59 )): 2 of 4 genomes (Cagg_3089, Chy400_2435)
